DCAF8 (DDB1 and CUL4 associated factor 8)
Signalling relations curated in SPIKE. Organism: Homo sapiens.

- Interacts with: MDFI (IP) [PMID 16189514, 16713569]; GTPBP3 (IP) [PMID 16189514, 16713569]